UDP-N-acetylmuramoyl-L-alanyl-D-glutamyl-L-lysyl-D-alanyl-D-alanine (cpd02943) in ModelSEED biochemistry

formula C40H62N9O26P2, charge -3, mass 1146.0

BiGG uAgla, uGgla

Formed in:
- ATP + Ala-Ala + UDP-N-acetylmuramoyl-L-alanyl-D-glutamyl-L-lysine <=> ADP + Phosphate + H+ + UDP-N-acetylmuramoyl-L-alanyl-D-glutamyl-L-lysyl-D-alanyl-D-alanine (rxn03140, EC 6.3.2.10)
- ATP + Ala-Ala + UDP-N-acetylmuramoyl-L-alanyl-D-glutamyl-L-lysine <=> H2O + ADP + Phosphate + UDP-N-acetylmuramoyl-L-alanyl-D-glutamyl-L-lysyl-D-alanyl-D-alanine (rxn11254)
Consumed in:
- Undecaprenylphosphate + UDP-N-acetylmuramoyl-L-alanyl-D-glutamyl-L-lysyl-D-alanyl-D-alanine <=> UMP + N-acetylmuramoyl-L-alanyl-D-glutamyl-L-lysyl-D-alanyl-D-alanine-diphosphoundecaprenol (rxn03902)
- H2O + UDP-N-acetylmuramoyl-L-alanyl-D-glutamyl-L-lysyl-D-alanyl-D-alanine <=> D-Alanine + UDP-N-acetylmuramoyl-L-alanyl-D-glutamyl-L-lysyl-D-alanine (rxn06744, EC 3.4.17.8)
- UDP-N-acetylmuramoyl-L-alanyl-D-glutamyl-L-lysyl-D-alanyl-D-alanine + L-Alanyl-tRNA <=> H+ + UDP-N-acetylmuramoyl-L-alanyl-D-glutamyl-N6-(L-alanyl)-L-lysyl-D- alanyl-D-alanine + tRNA (rxn06745, EC 2.3.2.10)